EC 1.14.18.1: tyrosinase (BRENDA) (part 14 of 21)
Reaction: 2 L-dopa + O2 = 2 dopaquinone + 2 H2O

Marino, S.M.; Fogal, S.; Bisaglia, M.; Moro, S.; Scartabelli, G.; De Gioia, L.; Spada, A.; Monzani, E.; Casella, L.; Mammi, S.; Bubacco, L. Investigation of Streptomyces antibioticus tyrosinase reactivity toward chlorophenols (2011), Arch. Biochem. Biophys., 505, 67-74.
Organisms: Streptomyces antibioticus
Substrates and products: 3-chlorophenol + O2 -> 4-chloro-1,2-quinone + H2O (20% of 3-chlorophenol is oxidized after 2 h by tyrosinase; product: 4-chloro-1,2-quinone subsequently undergoes a nucleophilic substitution reaction at the chlorine atom by excess phenol to give the corresponding phenol-quinone adduct 4-(3-chlorophenoxy)cyclohexa-3,5-diene-1,2-dione); 4-chlorophenol + O2 -> 4-chloro-1,2-quinone + H2O (91% of 4-chlorophenol is oxidized after 2 h by tyrosinase; product: 4-chloro-1,2-quinone subsequently undergoes a nucleophilic substitution reaction at the chlorine atom by excess phenol to give the corresponding phenol-quinone adduct 4-(4-chlorophenoxy)cyclohexa-3,5-diene-1,2-dione); L-DOPA + O2 -> dopaquinone + H2O; 2-chlorophenol is not reactive with tyrosinase
Metals and ions: Cu2+ (contains copper)
Inhibitors (-): 2-chlorophenol (competitive inhibitor)
Ki: 7.5 mM for 2-chlorophenol (in 100 mM phosphate buffer, pH 6.8, at 25°C)
KM: 0.35 mM for 4-Chlorophenol (in 100 mM phosphate buffer, pH 6.8, at 25°C); 11 mM for 3-chlorophenol (in 100 mM phosphate buffer, pH 6.8, at 25°C)
kcat: 0.9 s-1 for 3-chlorophenol (in 100 mM phosphate buffer, pH 6.8, at 25°C); 5.6 s-1 for 4-Chlorophenol (in 100 mM phosphate buffer, pH 6.8, at 25°C)
Names used: tyrosinase

Takahashi, T.; Miyazawa, M. Synthesis and structure-activity relationships of phenylpropanoid amides of serotonin on tyrosinase inhibition (2011), Bioorg. Med. Chem. Lett., 21, 1983-1986.
Organisms: Agaricus bisporus
Substrates and products: L-tyrosine + O2 -> L-DOPA + H2O
Inhibitors (-): (2E)-3-(3,4-dihydroxyphenyl)-N-[2-(5-hydroxy-1H-indol-3-yl)ethyl]prop-2-enamide; (2E)-3-(3,4-dimethoxyphenyl)-N-[2-(5-hydroxy-1H-indol-3-yl)ethyl]prop-2-enamide; (2E)-3-(4-hydroxy-3,5-dimethoxyphenyl)-N-[2-(5-hydroxy-1H-indol-3-yl)ethyl]prop-2-enamide; (2E)-N-[2-(5-hydroxy-1H-indol-3-yl)ethyl]-3-(3-hydroxy-4-methoxyphenyl)prop-2-enamide; (2E)-N-[2-(5-hydroxy-1H-indol-3-yl)ethyl]-3-(4-hydroxy-3-methoxyphenyl)prop-2-enamide; (2E)-N-[2-(5-hydroxy-1H-indol-3-yl)ethyl]-3-(4-hydroxyphenyl)prop-2-enamide; (2E)-N-[2-(5-hydroxy-1H-indol-3-yl)ethyl]-3-(4-methoxyphenyl)prop-2-enamide; (2E)-N-[2-(5-hydroxy-1H-indol-3-yl)ethyl]-3-phenylprop-2-enamide; (2Z)-3-(3,4-dihydroxyphenyl)prop-2-enoic acid; (2Z)-3-(3,4-dimethoxyphenyl)prop-2-enoic acid; (2Z)-3-(3-hydroxy-4-methoxyphenyl)prop-2-enoic acid; (2Z)-3-(4-hydroxy-3,5-dimethoxyphenyl)prop-2-enoic acid; (2Z)-3-(4-hydroxy-3-methoxyphenyl)prop-2-enoic acid; (2Z)-3-(4-hydroxyphenyl)prop-2-enoic acid; (2Z)-3-(4-methoxyphenyl)prop-2-enoic acid; (2Z)-3-phenylprop-2-enoic acid; 5-hydroxy-2-(hydroxymethyl)-4H-pyran-4-one; arbutin; bufobutanoic acid; serotonin
IC50: 0.0054 mM for (2E)-N-[2-(5-hydroxy-1H-indol-3-yl)ethyl]-3-(3-hydroxy-4-methoxyphenyl)prop-2-enamide (in 0.1 M phosphate buffer (pH 7.0), at 37°C); 0.008 mM for (2E)-N-[2-(5-hydroxy-1H-indol-3-yl)ethyl]-3-(4-hydroxy-3-methoxyphenyl)prop-2-enamide (in 0.1 M phosphate buffer (pH 7.0), at 37°C); 0.008 mM for (2E)-N-[2-(5-hydroxy-1H-indol-3-yl)ethyl]-3-(4-hydroxyphenyl)prop-2-enamide (in 0.1 M phosphate buffer (pH 7.0), at 37°C); 0.0238 mM for (2E)-N-[2-(5-hydroxy-1H-indol-3-yl)ethyl]-3-(4-methoxyphenyl)prop-2-enamide (in 0.1 M phosphate buffer (pH 7.0), at 37°C); 0.0404 mM for (2E)-N-[2-(5-hydroxy-1H-indol-3-yl)ethyl]-3-phenylprop-2-enamide (in 0.1 M phosphate buffer (pH 7.0), at 37°C); 0.0514 mM for 5-hydroxy-2-(hydroxymethyl)-4H-pyran-4-one (in 0.1 M phosphate buffer (pH 7.0), at 37°C); 0.1152 mM for (2Z)-3-(3-hydroxy-4-methoxyphenyl)prop-2-enoic acid (in 0.1 M phosphate buffer (pH 7.0), at 37°C); 0.1213 mM for (2Z)-3-(4-hydroxyphenyl)prop-2-enoic acid (in 0.1 M phosphate buffer (pH 7.0), at 37°C); 0.201 mM for arbutin (in 0.1 M phosphate buffer (pH 7.0), at 37°C); 0.2781 mM for (2E)-3-(3,4-dihydroxyphenyl)-N-[2-(5-hydroxy-1H-indol-3-yl)ethyl]prop-2-enamide (in 0.1 M phosphate buffer (pH 7.0), at 37°C); 0.3218 mM for (2E)-3-(3,4-dimethoxyphenyl)-N-[2-(5-hydroxy-1H-indol-3-yl)ethyl]prop-2-enamide (in 0.1 M phosphate buffer (pH 7.0), at 37°C); 0.35 mM for serotonin (IC50 above 0.35 mM, in 0.1 M phosphate buffer (pH 7.0), at 37°C); 0.35 mM for (2E)-3-(4-hydroxy-3,5-dimethoxyphenyl)-N-[2-(5-hydroxy-1H-indol-3-yl)ethyl]prop-2-enamide (IC50 above 0.35 mM, in 0.1 M phosphate buffer (pH 7.0), at 37°C); 0.35 mM for (2Z)-3-phenylprop-2-enoic acid (IC50 above 0.35 mM, in 0.1 M phosphate buffer (pH 7.0), at 37°C); 0.35 mM for (2Z)-3-(4-methoxyphenyl)prop-2-enoic acid (IC50 above 0.35 mM, in 0.1 M phosphate buffer (pH 7.0), at 37°C); 0.35 mM for (2Z)-3-(3,4-dihydroxyphenyl)prop-2-enoic acid (IC50 above 0.35 mM, in 0.1 M phosphate buffer (pH 7.0), at 37°C); 0.35 mM for (2Z)-3-(4-hydroxy-3-methoxyphenyl)prop-2-enoic acid (IC50 above 0.35 mM, in 0.1 M phosphate buffer (pH 7.0), at 37°C); 0.35 mM for (2Z)-3-(3,4-dimethoxyphenyl)prop-2-enoic acid (IC50 above 0.35 mM, in 0.1 M phosphate buffer (pH 7.0), at 37°C); 0.35 mM for (2Z)-3-(4-hydroxy-3,5-dimethoxyphenyl)prop-2-enoic acid (IC50 above 0.35 mM, in 0.1 M phosphate buffer (pH 7.0), at 37°C); 0.35 mM for bufobutanoic acid (IC50 above 0.35 mM, in 0.1 M phosphate buffer (pH 7.0), at 37°C)
Names used: tyrosinase

Ghani, U.; Ullah, N. New potent inhibitors of tyrosinase: novel clues to binding of 1,3,4-thiadiazole-2(3H)-thiones, 1,3,4-oxadiazole-2(3H)-thiones, 4-amino-1,2,4-triazole-5(4H)-thiones, and substituted hydrazides to the dicopper active site (2010), Bioorg. Med. Chem., 18, 4042-4048.
Organisms: Agaricus bisporus
Substrates and products: L-Dopa + O2 -> L-dopaquinone + H2O
Metals and ions: Cu2+ (the enzyme contains copper)
Inhibitors (-): 2,2':4',2''-ter-1,3,4-oxadiazole-5,5',5''(4H,4''H)-trithione; 2,2':4',2''-ter-1,3,4-thiadiazole-5,5',5''(4H,4''H)-trithione; 4,4'-diamino-3-(4-hydroxyphenyl)-1'H-1,3'-bi-1,2,4-triazole-5,5'(4H,4'H)-dithione; 4,4'-diamino-3-(pyridin-4-yl)-1'H-1,3'-bi-1,2,4-triazole-5,5'(4H,4'H)-dithione; 4-(benzyloxy)-N'-(hydrazinylcarbonyl)benzohydrazide; 5'-(3-hydroxyphenyl)-2,3'-bi-1,3,4-oxadiazole-2',5(4H)-dithione; 5'-(4-hydroxyphenyl)-2,3'-bi-1,3,4-oxadiazole-2',5(4H)-dithione; 5'-(4-hydroxyphenyl)-2,3'-bi-1,3,4-thiadiazole-2',5(4H)-dithione; 5'-(4-[[tert-butyl(dimethyl)silyl]oxy]phenyl)-2,3'-bi-1,3,4-thiadiazole-2',5(4H)-dithione; 5'-(diphenylmethyl)-2,3'-bi-1,3,4-oxadiazole-2',5(4H)-dithione; 5'-(diphenylmethyl)-2,3'-bi-1,3,4-thiadiazole-2',5(4H)-dithione; 5'-(naphthalen-1-yl)-2,3'-bi-1,3,4-oxadiazole-2',5(4H)-dithione; 5'-(pyridin-4-yl)-2,3'-bi-1,3,4-oxadiazole-2',5(4H)-dithione; 5'-(pyridin-4-yl)-2,3'-bi-1,3,4-thiadiazole-2',5(4H)-dithione; 5'-benzyl-2,3'-bi-1,3,4-oxadiazole-2',5(4H)-dithione; 5'-cyclohexyl-2,3'-bi-1,3,4-oxadiazole-2',5(4H)-dithione; 5'-phenyl-2,3'-bi-1,3,4-oxadiazole-2',5(4H)-dithione; 5'-phenyl-2,3'-bi-1,3,4-thiadiazole-2',5(4H)-dithione; 5'-[(5-thioxo-4,5-dihydro-1,3,4-oxadiazol-2-yl)methyl]-2,3'-bi-1,3,4-oxadiazole-2',5(4H)-dithione; 5'-[(5-thioxo-4,5-dihydro-1,3,4-thiadiazol-2-yl)methyl]-2,3'-bi-1,3,4-thiadiazole-2',5(4H)-dithione; 5'-[3-(5-thioxo-4,5-dihydro-1,3,4-oxadiazol-2-yl)propyl]-2,3'-bi-1,3,4-oxadiazole-2',5(4H)-dithione; 5'-[3-(benzyloxy)phenyl]-2,3'-bi-1,3,4-oxadiazole-2',5(4H)-dithione; 5'-[4-(benzyloxy)phenyl]-2,3'-bi-1,3,4-oxadiazole-2',5(4H)-dithione; kojic acid; N'-(hydrazinylcarbonyl)-4-hydroxybenzohydrazide; N'-(hydrazinylcarbonyl)naphthalene-2-carbohydrazide
Ki: 0.0223 mM for kojic acid (in 50 mM Na-phosphate buffer (pH 6.8), at 25°C)
IC50: 0.00019 mM for 5'-(4-hydroxyphenyl)-2,3'-bi-1,3,4-thiadiazole-2',5(4H)-dithione (in 50 mM Na-phosphate buffer (pH 6.8), at 25°C); 0.00049 mM for 5'-[(5-thioxo-4,5-dihydro-1,3,4-thiadiazol-2-yl)methyl]-2,3'-bi-1,3,4-thiadiazole-2',5(4H)-dithione (in 50 mM Na-phosphate buffer (pH 6.8), at 25°C); 0.00053 mM for 5'-(4-[[tert-butyl(dimethyl)silyl]oxy]phenyl)-2,3'-bi-1,3,4-thiadiazole-2',5(4H)-dithione (in 50 mM Na-phosphate buffer (pH 6.8), at 25°C); 0.00101 mM for 4,4'-diamino-3-(pyridin-4-yl)-1'H-1,3'-bi-1,2,4-triazole-5,5'(4H,4'H)-dithione (in 50 mM Na-phosphate buffer (pH 6.8), at 25°C); 0.00131 mM for 5'-phenyl-2,3'-bi-1,3,4-thiadiazole-2',5(4H)-dithione (in 50 mM Na-phosphate buffer (pH 6.8), at 25°C); 0.00135 mM for 5'-[4-(benzyloxy)phenyl]-2,3'-bi-1,3,4-oxadiazole-2',5(4H)-dithione (in 50 mM Na-phosphate buffer (pH 6.8), at 25°C); 0.00177 mM for 5'-(4-hydroxyphenyl)-2,3'-bi-1,3,4-oxadiazole-2',5(4H)-dithione (in 50 mM Na-phosphate buffer (pH 6.8), at 25°C); 0.0019 mM for 5'-[3-(5-thioxo-4,5-dihydro-1,3,4-oxadiazol-2-yl)propyl]-2,3'-bi-1,3,4-oxadiazole-2',5(4H)-dithione (in 50 mM Na-phosphate buffer (pH 6.8), at 25°C); 0.0024 mM for 4,4'-diamino-3-(4-hydroxyphenyl)-1'H-1,3'-bi-1,2,4-triazole-5,5'(4H,4'H)-dithione (in 50 mM Na-phosphate buffer (pH 6.8), at 25°C); 0.00247 mM for 5'-(pyridin-4-yl)-2,3'-bi-1,3,4-thiadiazole-2',5(4H)-dithione (in 50 mM Na-phosphate buffer (pH 6.8), at 25°C); 0.0029 mM for 2,2':4',2''-ter-1,3,4-thiadiazole-5,5',5''(4H,4''H)-trithione (in 50 mM Na-phosphate buffer (pH 6.8), at 25°C); 0.00364 mM for 5'-[3-(benzyloxy)phenyl]-2,3'-bi-1,3,4-oxadiazole-2',5(4H)-dithione (in 50 mM Na-phosphate buffer (pH 6.8), at 25°C); 0.00367 mM for 5'-benzyl-2,3'-bi-1,3,4-oxadiazole-2',5(4H)-dithione (in 50 mM Na-phosphate buffer (pH 6.8), at 25°C); 0.00442 mM for 5'-[(5-thioxo-4,5-dihydro-1,3,4-oxadiazol-2-yl)methyl]-2,3'-bi-1,3,4-oxadiazole-2',5(4H)-dithione (in 50 mM Na-phosphate buffer (pH 6.8), at 25°C); 0.00494 mM for 5'-cyclohexyl-2,3'-bi-1,3,4-oxadiazole-2',5(4H)-dithione (in 50 mM Na-phosphate buffer (pH 6.8), at 25°C); 0.0052 mM for 5'-(diphenylmethyl)-2,3'-bi-1,3,4-thiadiazole-2',5(4H)-dithione (in 50 mM Na-phosphate buffer (pH 6.8), at 25°C); 0.00647 mM for 5'-phenyl-2,3'-bi-1,3,4-oxadiazole-2',5(4H)-dithione (in 50 mM Na-phosphate buffer (pH 6.8), at 25°C); 0.00676 mM for 5'-(diphenylmethyl)-2,3'-bi-1,3,4-oxadiazole-2',5(4H)-dithione (in 50 mM Na-phosphate buffer (pH 6.8), at 25°C); 0.0142 mM for 5'-(pyridin-4-yl)-2,3'-bi-1,3,4-oxadiazole-2',5(4H)-dithione (in 50 mM Na-phosphate buffer (pH 6.8), at 25°C); 0.0185 mM for 5'-(3-hydroxyphenyl)-2,3'-bi-1,3,4-oxadiazole-2',5(4H)-dithione (in 50 mM Na-phosphate buffer (pH 6.8), at 25°C); 0.0336 mM for 5'-(naphthalen-1-yl)-2,3'-bi-1,3,4-oxadiazole-2',5(4H)-dithione (in 50 mM Na-phosphate buffer (pH 6.8), at 25°C); 0.049 mM for 4-(benzyloxy)-N'-(hydrazinylcarbonyl)benzohydrazide (in 50 mM Na-phosphate buffer (pH 6.8), at 25°C); 0.0694 mM for 2,2':4',2''-ter-1,3,4-oxadiazole-5,5',5''(4H,4''H)-trithione (in 50 mM Na-phosphate buffer (pH 6.8), at 25°C); 0.1772 mM for N'-(hydrazinylcarbonyl)-4-hydroxybenzohydrazide (in 50 mM Na-phosphate buffer (pH 6.8), at 25°C); 0.996 mM for N'-(hydrazinylcarbonyl)naphthalene-2-carbohydrazide (in 50 mM Na-phosphate buffer (pH 6.8), at 25°C)
Names used: monophenol, o-diphenol:oxygen oxidoreductase; tyrosinase

Chiari, M.E.; Vera, D.M.; Palacios, S.M.; Carpinella, M.C. Tyrosinase inhibitory activity of a 6-isoprenoid-substituted flavanone isolated from Dalea elegans (2011), Bioorg. Med. Chem., 19, 3474-3482.
Organisms: Agaricus bisporus
Substrates and products: L-DOPA + O2 -> dopaquinone + H2O (monophenolase activity); L-tyrosine + O2 -> L-DOPA + H2O (diphenolase activity)
Inhibitors (-): 5,2',4'-trihydroxy-2'',2''-dimethylchromene-(6,7:5'',6'')-flavanone (dalenin, the reversible inhibitor is 52 and 495times more effective as a monophenolase inhibitor than hydroquinone and kojic acid, respectively, non-competitive inhibitor with L-DOPA as substrate, mixed-I type inhibitor with L-tyrosine as substrate); hydroquinone; kojic acid
Ki: 0.00198 mM for 5,2',4'-trihydroxy-2'',2''-dimethylchromene-(6,7:5'',6'')-flavanone (value for inhibition of diphenolase activity using L-tyrosine as substrate, in 50 mM phosphate buffer, pH 6.5, at 37°C); 0.16 mM for 5,2',4'-trihydroxy-2'',2''-dimethylchromene-(6,7:5'',6'')-flavanone (value for inhibition of monophenolase activity using L-Dopa as substrate, in 50 mM phosphate buffer, pH 6.5, at 37°C)
IC50: 0.00026 mM for 5,2',4'-trihydroxy-2'',2''-dimethylchromene-(6,7:5'',6'')-flavanone (value for inhibition of diphenolase activity using L-tyrosine as substrate, in 50 mM phosphate buffer, pH 6.5, at 37°C); 0.01348 mM for hydroquinone (value for inhibition of diphenolase activity using L-tyrosine as substrate, in 50 mM phosphate buffer, pH 6.5, at 37°C); 0.01857 mM for kojic acid (value for inhibition of monophenolase activity using L-Dopa as substrate, in 50 mM phosphate buffer, pH 6.5, at 37°C); 0.01861 mM for 5,2',4'-trihydroxy-2'',2''-dimethylchromene-(6,7:5'',6'')-flavanone (value for inhibition of monophenolase activity using L-Dopa as substrate, in 50 mM phosphate buffer, pH 6.5, at 37°C); 0.129 mM for kojic acid (value for inhibition of diphenolase activity using L-tyrosine as substrate, in 50 mM phosphate buffer, pH 6.5, at 37°C); 1.09 mM for hydroquinone (value for inhibition of monophenolase activity using L-Dopa as substrate, in 50 mM phosphate buffer, pH 6.5, at 37°C)
KM: 0.347 mM for L-tyrosine (in 50 mM phosphate buffer, pH 6.5, at 37°C); 1.44 mM for L-Dopa (in 50 mM phosphate buffer, pH 6.5, at 37°C)
Names used: tyrosinase

Pang, Q.; Liu, X.; Zhao, B.; Jiang, Y.; Su, F.; Zhang, X.; Nie, M.; Zhang, M.; Sun, H. Detection and characterization of phenoloxidase in the freshwater planarian Dugesia japonica (2010), Comp. Biochem. Physiol. B, 157, 54-58.
Organisms: Dugesia japonica
Substrates and products: 4-methylcatechol + O2 -> 4-methyl-1,2-benzoquinone + H2O; L-DOPA + O2 -> dopaquinone + H2O
Activators (+): Trypsin; zymosan (i.e. beta-1,3-glucan)
Inhibitors (-): Phenylthiourea (strong inhibition)
Specific activity: the specific activity of the enzyme in the humoral fluid is 4.98 units/min/mg, one unit is defined as 0.001 optical density change per mg protein
Function: physiological function (phenoloxidase can serve as a protecting agent against environmental pathogens in Dugesia japonica)
Source tissue: epidermal cell; humoral fluid; pharyngeal epithelium
Subunits: homodimer (2 * 150000, SDS-PAGE)
Molecular weight: 150000 Da (2 * 150000, SDS-PAGE); 300000 Da (gel filtration)
pH optimum: 7.5
Temperature optimum: 40-45 °C
Names used: phenoloxidase; tyrosinase

Shuster Ben-Yosef, V.; Sendovski, M.; Fishman, A. Directed evolution of tyrosinase for enhanced monophenolase/diphenolase activity ratio (2010), Enzyme Microb. Technol., 47, 372-376.
Organisms: Priestia megaterium
Substrates and products: D-DOPA + O2 -> D-dopaquinone + H2O; L-Dopa + O2 -> L-dopaquinone + H2O; L-tyrosine + O2 -> L-DOPA + H2O
KM: 0.038 mM for L-tyrosine (wild type enzyme, in 50 mM Tris-HCl buffer pH 7.0, 0.01 mM CuSO4, 28°C); 0.4 mM for L-Dopa (wild type enzyme, in 50 mM Tris-HCl buffer pH 7.0, 0.01 mM CuSO4, 28°C); 0.62 mM for L-Dopa (mutant enzyme R209H, in 50 mM Tris-HCl buffer pH 7.0, 0.01 mM CuSO4, 28°C); 1.2 mM for D-Dopa (wild type enzyme, in 50 mM Tris-HCl buffer pH 7.0, 0.01 mM CuSO4, 28°C); 1.3 mM for L-tyrosine (mutant enzyme R209H, in 50 mM Tris-HCl buffer pH 7.0, 0.01 mM CuSO4, 28°C); 3.8 mM for D-Dopa (mutant enzyme R209H, in 50 mM Tris-HCl buffer pH 7.0, 0.01 mM CuSO4, 28°C)
kcat: 1.29 s-1 for L-tyrosine (wild type enzyme, in 50 mM Tris-HCl buffer pH 7.0, 0.01 mM CuSO4, 28°C); 2.24 s-1 for L-tyrosine (mutant enzyme R209H, in 50 mM Tris-HCl buffer pH 7.0, 0.01 mM CuSO4, 28°C); 6.35 s-1 for D-Dopa (wild type enzyme, in 50 mM Tris-HCl buffer pH 7.0, 0.01 mM CuSO4, 28°C); 6.88 s-1 for D-Dopa (mutant enzyme R209H, in 50 mM Tris-HCl buffer pH 7.0, 0.01 mM CuSO4, 28°C); 7.18 s-1 for L-Dopa (mutant enzyme R209H, in 50 mM Tris-HCl buffer pH 7.0, 0.01 mM CuSO4, 28°C); 10.59 s-1 for L-Dopa (wild type enzyme, in 50 mM Tris-HCl buffer pH 7.0, 0.01 mM CuSO4, 28°C)
kcat/KM: 1.72 mM-1 s-1 for L-tyrosine (mutant enzyme R209H, in 50 mM Tris-HCl buffer pH 7.0, 0.01 mM CuSO4, 28°C); 1.81 mM-1 s-1 for D-Dopa (mutant enzyme R209H, in 50 mM Tris-HCl buffer pH 7.0, 0.01 mM CuSO4, 28°C); 5.29 mM-1 s-1 for D-Dopa (wild type enzyme, in 50 mM Tris-HCl buffer pH 7.0, 0.01 mM CuSO4, 28°C); 11.58 mM-1 s-1 for L-Dopa (mutant enzyme R209H, in 50 mM Tris-HCl buffer pH 7.0, 0.01 mM CuSO4, 28°C); 26.47 mM-1 s-1 for L-Dopa (wild type enzyme, in 50 mM Tris-HCl buffer pH 7.0, 0.01 mM CuSO4, 28°C); 34.05 mM-1 s-1 for L-tyrosine (wild type enzyme, in 50 mM Tris-HCl buffer pH 7.0, 0.01 mM CuSO4, 28°C)
Variants: R209H (the mutant exhibits a 1.7fold increase in monophenolase activity accompanied by a 1.5fold decrease in diphenolase activity, resulting in a 2.6fold improvement in the monophenolase/diphenolase activity ratio)
Cloning: expressed in Escherichia coli BL21(DE3) cells
Purification: HisTrap column chromatography, gel filtration
Names used: tyrosinase

Oezel, A.; Colak, A.; Arslan, O.; Yildirim, M. Purification and characterisation of a polyphenol oxidase from Boletus erythropus and investigation of its catalytic efficiency in selected organic solvents (2010), Food Chem., 119, 1044-1049.
Organisms: Neoboletus erythropus
Substrates and products: 4-methylcatechol + O2 -> 4-methyl-1,2-benzoquinone + H2O (highest activity); L-DOPA + O2 -> dopaquinone + H2O; L-tyrosine + O2 -> L-DOPA + H2O
Metals and ions: Al3+ (127.3% activity at 1 mM); the enzyme is not influenced by Zn2+, Cr2+, Na+, K+, Mg2+, and Cd2+
Inhibitors (-): ascorbic acid; benzoic acid; Ca2+ (74.2% residual activity at 1 mM); Cu2+ (88.3% residual activity at 1 mM); Li+ (72.5% residual activity at 1 mM); Mn2+ (62.9% residual activity at 1 mM); Ni2+ (56.6% residual activity at 1 mM); Sodium azide; Sodium metabisulfite
IC50: 0.07 mM for Sodium metabisulfite (pH 8.0, 20°C); 0.08 mM for ascorbic acid (pH 8.0, 20°C); 10 mM for Sodium azide (pH 8.0, 20°C); 10.2 mM for benzoic acid (pH 8.0, 20°C)
KM: 2.8 mM for 4-methylcatechol (pH 8.0, 20°C)
Molecular weight: 40000 Da (SDS-PAGE)
pH optimum: 8 (using 4-methylcatechol as a substrate)
Temperature optimum: 20 °C (using 4-methylcatechol as a substrate)
pH stability: 3-9 (the enzyme is extremely stable between pH 3.0 and 9.0 after 24 h incubation at 4°C retaining at least 85% of its original activity)
Thermal stability: 10-80 °C (the enzyme is stable between 10 and 30°C after 24 h incubation, The enzyme activity declines as the temperature increases but the enzyme is not completely inactivated even at 80°C)
Purification: Sepharose 4B-L-tyrosine-p-aminobenzoic acid affinity column chromatography, gel filtration
Names used: polyphenol oxidase; PPO

Lin, M.; Ke, L.; Han, P.; Qiu, L.; Chen, Q.; Lin, H.; Wang, Q. Inhibitory effects of p-alkylbenzoic acids on the activity of polyphenol oxidase from potato (Solanum tuberosum) (2010), Food Chem., 119, 660-663.
Organisms: Solanum tuberosum
Substrates and products: L-DOPA + O2 -> dopaquinone + H2O
Inhibitors (-): 4-butylbenzoic acid (reversible and noncompetitive inhibitor); 4-heptylbenzoic acid (reversible and noncompetitive inhibitor); 4-hexylbenzoic acid (reversible and noncompetitive inhibitor); 4-octylbenzoic acid (reversible and noncompetitive inhibitor); 4-pentylbenzoic acid (reversible and noncompetitive inhibitor); 4-propylbenzoic acid (reversible and noncompetitive inhibitor)
IC50: 0.047 mM for 4-octylbenzoic acid (in 50 mM PBS (pH 6.8), temperature not specified in the publication); 0.075 mM for 4-heptylbenzoic acid (in 50 mM PBS (pH 6.8), temperature not specified in the publication); 0.106 mM for 4-hexylbenzoic acid (in 50 mM PBS (pH 6.8), temperature not specified in the publication); 0.152 mM for 4-pentylbenzoic acid (in 50 mM PBS (pH 6.8), temperature not specified in the publication); 0.18 mM for 4-butylbenzoic acid (in 50 mM PBS (pH 6.8), temperature not specified in the publication); 0.213 mM for 4-propylbenzoic acid (in 50 mM PBS (pH 6.8), temperature not specified in the publication)
Source tissue: tuber
Purification: ammonium sulfate precipitation and Sephadex G-100 gel filtration
Names used: polyphenol oxidase; PPO

Sun, Y.; He, Z.; Ma, W.; Xia, X. Alternative splicing in the coding region of Ppo-A1 directly influences the polyphenol oxidase activity in common wheat (Triticum aestivum L.) (2011), Funct. Integr. Genomics, 11, 85-93.
Organisms: Triticum aestivum
Protein: cultivars CA 9632, PH82-2, Nongda 3291, Jing 9428, Nongda 152, Zhongyou 9507, Yumai 70, and Nongda 116
Substrates and products: L-DOPA + O2 -> dopaquinone + H2O
Expression: up-regulated (PPO expression is highest 1 year post anthesis)
Source tissue: seed
Names used: polyphenol oxidase; PPO

Li, Z.C.; Chen, L.H.; Yu, X.J.; Hu, Y.H.; Song, K.K.; Zhou, X.W.; Chen, Q.X. Inhibition kinetics of chlorobenzaldehyde thiosemicarbazones on mushroom tyrosinase (2010), J. Agric. Food Chem., 58, 12537-12540.
Organisms: Agaricus bisporus
Substrates and products: L-DOPA + O2 -> dopaquinone + H2O (diphenolase activity); L-tyrosine + O2 -> L-DOPA + H2O (monophenolase activity)
Inhibitors (-): 2-chlorobenzaldehyde thiosemicarbazone (exhibits significant inhibitory potency on both monophenolase activity and diphenolase activity of tyrosinase, reversible noncompetitive inhibitor); 4-chlorobenzaldehyde thiosemicarbazone (exhibits significant inhibitory potency on both monophenolase activity and diphenolase activity of tyrosinase, reversible mixed-type inhibitor)
Ki: 0.0012 mM for 2-chlorobenzaldehyde thiosemicarbazone (in 50 mM Na2HPO4-NaH2PO4 buffer (pH 6.8), at 30°C); 0.00125 mM for 4-chlorobenzaldehyde thiosemicarbazone (in 5 0mM Na2HPO4-NaH2PO4 buffer (pH 6.8), at 30°C)
IC50: 0.00122 mM for 2-chlorobenzaldehyde thiosemicarbazone (using L-Dopa as substrate, in 50 mM Na2HPO4-NaH2PO4 buffer (pH 6.8), at 30°C); 0.00182 mM for 4-chlorobenzaldehyde thiosemicarbazone (using L-Dopa as substrate, in 50 mM Na2HPO4-NaH2PO4 buffer (pH 6.8), at 30°C); 0.0067 mM for 4-chlorobenzaldehyde thiosemicarbazone (using L-tyrosine as substrate, in 50 mM Na2HPO4-NaH2PO4 buffer (pH 6.8), at 30°C); 0.0154 mM for 2-chlorobenzaldehyde thiosemicarbazone (using L-tyrosine as substrate, in 50 mM Na2HPO4-NaH2PO4 buffer (pH 6.8), at 30°C)
Names used: monophenol, o-diphenol:oxygen oxidoreductase; tyrosinase

Marita, J.M.; Hatfield, R.D.; Brink, G. In vitro proteolytic inhibition, polyphenol oxidase activity, and soluble o-diphenols in grasses and cereals (2010), J. Agric. Food Chem., 58, 959-966.
Organisms: Avena sativa, Secale cereale, Triticum aestivum, Bromus inermis, Dactylis glomerata, Elymus repens, Festuca pratensis, Festuca sp., Lolium arundinaceum, Lolium sp., Phalaris arundinacea, Phleum pratense, Poa pratensis
Protein: smooth bromegrass [Bromus inermis]; orchardgrass [Dactylis glomerata]; quackgrass [Elymus repens]; meadow fescue [Festuca pratensis]; tall fescue, soft leaf [Festuca sp.]; tall fescue [Lolium arundinaceum]; ryegrass [Lolium sp.]; reed canarygrass [Phalaris arundinacea]; timothy grass [Phleum pratense]; Kentucky bluegrass [Poa pratensis]
Substrates and products: (+)-catechin + O2 -> ? [Triticum aestivum, Avena sativa, Secale cereale, Bromus inermis, Lolium sp., Dactylis glomerata, Poa pratensis, Elymus repens, Lolium arundinaceum, Phleum pratense, Festuca pratensis, Phalaris arundinacea, Festuca sp.]; (-)-epicatechin + O2 -> ? [Triticum aestivum, Avena sativa, Secale cereale, Bromus inermis, Lolium sp., Dactylis glomerata, Poa pratensis, Elymus repens, Lolium arundinaceum, Phleum pratense, Festuca pratensis, Phalaris arundinacea, Festuca sp.]; 2-O-caffeoylhydroxycitric acid + O2 -> ? [Triticum aestivum, Avena sativa, Secale cereale, Bromus inermis, Lolium sp., Dactylis glomerata, Poa pratensis, Elymus repens, Lolium arundinaceum, Phleum pratense, Festuca pratensis, Phalaris arundinacea, Festuca sp.]; 2-O-caffeoylisocitric acid + O2 -> ? [Triticum aestivum, Avena sativa, Secale cereale, Bromus inermis, Lolium sp., Dactylis glomerata, Poa pratensis, Elymus repens, Lolium arundinaceum, Phleum pratense, Festuca pratensis, Phalaris arundinacea, Festuca sp.]; 2-O-caffeoylisocitric acid 6-methyl ester + O2 -> ? [Triticum aestivum, Avena sativa, Secale cereale, Bromus inermis, Lolium sp., Dactylis glomerata, Poa pratensis, Elymus repens, Lolium arundinaceum, Phleum pratense, Festuca pratensis, Phalaris arundinacea, Festuca sp.]; caffeic acid + O2 -> ? [Triticum aestivum, Avena sativa, Secale cereale, Bromus inermis, Lolium sp., Dactylis glomerata, Poa pratensis, Elymus repens, Lolium arundinaceum, Phleum pratense, Festuca pratensis, Phalaris arundinacea, Festuca sp.]; catechol + O2 -> ? [Triticum aestivum, Avena sativa, Secale cereale, Bromus inermis, Lolium sp., Dactylis glomerata, Poa pratensis, Elymus repens, Lolium arundinaceum, Phleum pratense, Festuca pratensis, Phalaris arundinacea, Festuca sp.]; chlorogenic acid + O2 -> ? [Triticum aestivum, Avena sativa, Secale cereale, Bromus inermis, Lolium sp., Dactylis glomerata, Poa pratensis, Elymus repens, Lolium arundinaceum, Phleum pratense, Festuca pratensis, Phalaris arundinacea, Festuca sp.]; ferulic acid + O2 -> ? [Triticum aestivum, Avena sativa, Secale cereale, Bromus inermis, Lolium sp., Dactylis glomerata, Poa pratensis, Elymus repens, Lolium arundinaceum, Phleum pratense, Festuca pratensis, Phalaris arundinacea, Festuca sp.]; luteolin + O2 -> ? [Triticum aestivum, Avena sativa, Secale cereale, Bromus inermis, Lolium sp., Dactylis glomerata, Poa pratensis, Elymus repens, Lolium arundinaceum, Phleum pratense, Festuca pratensis, Phalaris arundinacea, Festuca sp.]; polyphenol oxidases can catalyze oxidation of o-diphenols to o-quinones and/or hydroxylation of monophenols to o-diphenols followed by the oxidation to o-benzoquinones [Triticum aestivum, Avena sativa, Secale cereale, Bromus inermis, Lolium sp., Dactylis glomerata, Poa pratensis, Elymus repens, Lolium arundinaceum, Phleum pratense, Festuca pratensis, Phalaris arundinacea, Festuca sp.]; p-coumaric acid + O2 -> ? [Triticum aestivum, Avena sativa, Secale cereale, Bromus inermis, Lolium sp., Dactylis glomerata, Poa pratensis, Elymus repens, Lolium arundinaceum, Phleum pratense, Festuca pratensis, Phalaris arundinacea, Festuca sp.]; phaselic acid + O2 -> ? [Triticum aestivum, Avena sativa, Secale cereale, Bromus inermis, Lolium sp., Dactylis glomerata, Poa pratensis, Elymus repens, Lolium arundinaceum, Phleum pratense, Festuca pratensis, Phalaris arundinacea, Festuca sp.]; quercetin + O2 -> ? [Triticum aestivum, Avena sativa, Secale cereale, Bromus inermis, Lolium sp., Dactylis glomerata, Poa pratensis, Elymus repens, Lolium arundinaceum, Phleum pratense, Festuca pratensis, Phalaris arundinacea, Festuca sp.]; trans-cinnamic acid + O2 -> ? [Triticum aestivum, Avena sativa, Secale cereale, Bromus inermis, Lolium sp., Dactylis glomerata, Poa pratensis, Elymus repens, Lolium arundinaceum, Phleum pratense, Festuca pratensis, Phalaris arundinacea, Festuca sp.]; vanillic acid + O2 -> ? [Triticum aestivum, Avena sativa, Secale cereale, Bromus inermis, Lolium sp., Dactylis glomerata, Poa pratensis, Elymus repens, Lolium arundinaceum, Phleum pratense, Festuca pratensis, Phalaris arundinacea, Festuca sp.]
Source tissue: leaf [Triticum aestivum, Avena sativa, Secale cereale, Bromus inermis, Lolium sp., Dactylis glomerata, Poa pratensis, Elymus repens, Lolium arundinaceum, Phleum pratense, Festuca pratensis, Phalaris arundinacea, Festuca sp.]
Names used: polyphenol oxidase [Triticum aestivum, Avena sativa, Secale cereale, Bromus inermis, Lolium sp., Dactylis glomerata, Poa pratensis, Elymus repens, Lolium arundinaceum, Phleum pratense, Festuca pratensis, Phalaris arundinacea, Festuca sp.]; PPO [Triticum aestivum, Avena sativa, Secale cereale, Bromus inermis, Lolium sp., Dactylis glomerata, Poa pratensis, Elymus repens, Lolium arundinaceum, Phleum pratense, Festuca pratensis, Phalaris arundinacea, Festuca sp.]

Xu, D.Y.; Yang, Y.; Yang, Z. Activity and stability of cross-linked tyrosinase aggregates in aqueous and nonaqueous media (2011), J. Biotechnol., 152, 30-36.
Organisms: Agaricus bisporus
Substrates and products: L-DOPA + O2 -> dopaquinone + H2O
Metals and ions: Cu2+ (the enzyme contains copper)
Inhibitors (-): 1,3-dimethylimidazolium methylsulfate (69.7% residual activity at 5% (w/v)); 1-butyl-3-methylimidazolium methylsulfate (47.8% residual activity at 5% (w/v)); 1-ethyl-3-methylimidazolium methylsulfate (64.1% residual activity at 5% (w/v)); acetone (increasing solvent concentration up to 80% (v/v) yields a gradual reduction in the activity of the soluble and cross-linked enzyme forms, the cross-linked enzyme aggregate shows about 40% residual activity after incubation in acetone for about 34 h); chloroform (the cross-linked enzyme aggregate shows about 30% residual activity after incubation in chloroform for about 3 h); choline acetate (27.9% residual activity at 5% (w/v)); choline dihydrophosphate (27.4% residual activity at 5% (w/v)); choline methylsulfonate (39.7% residual activity at 5% (w/v)); choline nitrate (54.6% residual activity at 5% (w/v)); dioxane (increasing solvent concentration up to 80% (v/v) yields a gradual reduction in the activity of the soluble and cross-linked enzyme forms, the cross-linked enzyme aggregate shows about 40% residual activity after incubation in dioxane for about 62 h); EDTA; Guanidine-HCl (treatment with guanidine-HCl at increasing concentrations (0-800 mM) results in a reduced activity for both enzyme forms, but aggregation as cross-linked enzyme aggregate improves tyrosinase stability at higher concentrations (above 314 mM)); hexane (the cross-linked enzyme aggregate shows about 20% residual activity after incubation in hexane for about 24 h); methanol (the soluble enzyme retains 7.8% of its original activity, as compared to 31% by the cross-linked enzyme aggregates, after being incubated in the presence of 40% (v/v) methanol); NaN3 (treatment with NaN3 at increasing concentrations (0-4 mM) results in a reduced activity for both soluble and cross-linked enzyme forms, but aggregation as cross-linked enzyme aggregates improves tyrosinase stability at higher concentrations (above 0.4 mM)); SDS (a sharp decrease in the activity of the soluble enzyme is noted from 0 to 17 mM SDS); tert-butanol (the cross-linked enzyme aggregate shows about 50% residual activity after incubation in tert-butanol for about 326 h); tetrabutylammonium acetate (24.1% residual activity at 5% (w/v)); tetrabutylammonium methylsulfonate (45.3% residual activity at 5% (w/v)); tetramethylammonium acetate (30% residual activity at 5% (w/v)); tributylammonium dihydrophosphate (27.5% residual activity at 5% (w/v)); triethylammonium dihydrophosphate (23.4% residual activity at 5% (w/v)); trimethylammonium dihydrophosphate (12% residual activity at 5% (w/v)); trimethylammonium methylsulfonate (40.9% residual activity at 5% (w/v))
KM: 0.41 mM for L-Dopa (soluble enzyme, pH 6.0, 55°C); 1.16 mM for L-Dopa (cross-linked enzyme aggregate, pH 6.0, 30°C)
pH optimum: 6
Temperature optimum: 30-40 °C (cross-linked enzyme aggregate); 55 °C (soluble enzyme)
pH stability: 5-8 (the soluble enzyme shows half-lives of about 11 min, 35 min, and 3 min at pH 5.0-5.5, pH 6.0, and pH 6.5-8.0, respectively. The cross-linked enzyme aggregates show half-lives of about 11 min, 35 min, and 1 min at pH 5.0-5.5, pH 6.0, and pH 6.5-8.0, respectively)
Thermal stability: 40-60 °C (the soluble enzyme shows half-lives of about 120 min, 30 min, and 10 min at 40, 50, and 60°C, respectively. The cross-linked enzyme aggregates show half-lives of about 320 min, 120 min, and 30 min at 40, 50, and 60°C, respectively)
Names used: tyrosinase

Amin, E.; Saboury, A.; Mansuri-Torshizi, H.; Moosavi-Movahedi, A. Potent inhibitory effects of benzyl and p-xylidine-bis dithiocarbamate sodium salts on activities of mushroom tyrosinase (2010), J. Enzyme Inhib. Med. Chem., 25, 272-281.
Organisms: Agaricus bisporus
Natural substrates and products: tyrosinase possesses cresolase/monophenolase and/or catecholase/diphenolase activities
Substrates and products: L-DOPA + O2 -> dopaquinone + H2O; L-tyrosine + O2 -> L-DOPA + H2O
Inhibitors (-): 4-xylidine-bis(dithiocarbamate) sodium salt (Na-SSC-NH-CH2-C6H4-CH2-NH-CSS-Na, mixed-type inhibition for both, catecholase and cresolase activities); benzyldithiocarbamate sodium salt (C6H5-CH2-NH-CSS-Na, noncompetitive inhibition for both, catecholase and cresolase activities)
Ki: 0.00029 mM for 4-xylidine-bis(dithiocarbamate) sodium salt (catecholase activity inhibition, in 50 mM phosphate buffer (pH 6.8), at 27°C); 0.00064 mM for 4-xylidine-bis(dithiocarbamate) sodium salt (cresolase activity inhibition, in 50 mM phosphate buffer (pH 6.8), at 27°C); 0.00095 mM for 4-xylidine-bis(dithiocarbamate) sodium salt (cresolase activity inhibition, in 50 mM phosphate buffer (pH 6.8), at 37°C); 0.00105 mM for 4-xylidine-bis(dithiocarbamate) sodium salt (catecholase activity inhibition, in 50 mM phosphate buffer (pH 6.8), at 37°C); 0.0057 mM for benzyldithiocarbamate sodium salt (catecholase activity inhibition, in 50 mM phosphate buffer (pH 6.8), at 37°C); 0.0059 mM for benzyldithiocarbamate sodium salt (cresolase activity inhibition, in 50 mM phosphate buffer (pH 6.8), at 37°C); 0.0094 mM for benzyldithiocarbamate sodium salt (catecholase activity inhibition, in 50 mM phosphate buffer (pH 6.8), at 27°C); 0.0141 mM for benzyldithiocarbamate sodium salt (cresolase activity inhibition, in 50 mM phosphate buffer (pH 6.8), at 27°C)
Names used: monophenol monooxygenase; polyphenol oxidase; tyrosinase